gamma-Sitosterol (cpd20902) in ModelSEED biochemistry

formula C29H50O, charge 0, mass 414.0; SMILES CC[C@@H](CC[C@@H](C)[C@H]1CC[C@H]2[C@@H]3CC=C4C[C@@H](O)CC[C@]4(C)[C@H]3CC[C@]12C)C(C)C; InChIKey KZJWDPNRJALLNS-FBZNIEFRSA-N

Synonyms: (24S)-stigmast-5-en-3beta-ol; (3beta,24S)-stigmast-5-en-3-ol; 22,23-Dihydroporiferasterol; 22,23-dihydroporiferasterol; 24beta-ethyl-5-cholesten-3beta-ol; beta-dihydrofucosterol; clionasterol

KEGG C19654; MetaCyc CPD-24178

Formed in:
- NADPH + H+ + Fucosterol => NADP + gamma-Sitosterol (rxn58761)
- Poriferasterol + Donor-H2 <=> gamma-Sitosterol + Acceptor (rxn59837)